Ribavirin
Macaca mulatta, Comparative Toxicogenomics Database, MeSH D012254

Effects on cell and tissue processes:
- Ribavirin results in decreased viral life cycle, in Kidney, Cell Line (PMID 15288617)
